Cysteine and methionine metabolism; rn00920 Sulfur metabolism; rn01100 Metabolic pathways in Acinetobacter baumannii ATCC 19606 = CIP 70.34 = JCM 6841
Subsystem of Curated model of A. baumannii ATCC 19606 (BioModels MODEL2406250008), a genome-scale metabolic model of Acinetobacter baumannii ATCC 19606 = CIP 70.34 = JCM 6841. It holds 1 reaction and 1 gene.

1. O4-succinyl-L-homoserine:hydrogen sulfide S-(3-amino-3-carboxypropyl)transferase, EC 2.5.1.48, 2.5.1.-
   O-Succinyl-L-homoserine + Hydrogen sulfide <-> L-Homocysteine + Succinate  (cytoplasm)
   Genes: PROKKA_02990